Organism: Homo sapiens
Source: OmniPath curated transcription factor targets

Targets, with the resources that list them (2):
- CGA (glycoprotein hormones, alpha polypeptide): CollecTRI, ExTRI, NTNU.Curated, SIGNOR; PMID 10931853, 19444006
- FSHB (follicle stimulating hormone subunit beta): ARACNe-GTEx, CollecTRI, DoRothEA, ExTRI, SIGNOR, TFe, TRRUST; PMID 15271874, 23766128

Transcription factor: LHX3 (LIM homeobox 3)
